beta-tubulin-glutamate ligase
Rhea reaction RHEA:69204

Enzyme classification: EC 6.3.2.62, beta-tubulin-glutamate ligase
Equation: gamma-L-glutamyl-L-glutamyl-[beta-tubulin] + L-glutamate + ATP = L-glutamyl-gamma-L-glutamyl-L-glutamyl-[beta-tubulin] + ADP + phosphate + H(+)
Left side:
- gamma-L-glutamyl-L-glutamyl-[beta-tubulin]: GENERIC:17631; reactive part gamma-L-glutamyl-L-glutamate residue (CHEBI:143622)
- L-glutamate [L-glutamate(1−)]: CHEBI:29985; formula C5H8NO4, charge -1; SMILES [NH3+][C@@H](CCC(=O)[O-])C(=O)[O-]
- ATP [ATP(4−)]: CHEBI:30616; formula C10H12N5O13P3, charge -4; SMILES Nc1ncnc2c1ncn2[C@@H]1O[C@H](COP(=O)([O-])OP(=O)([O-])OP(=O)([O-])[O-])[C@@H](O)[C@H]1O
Right side:
- L-glutamyl-gamma-L-glutamyl-L-glutamyl-[beta-tubulin]: GENERIC:17633; reactive part L-glutamyl-gamma-L-glutamyl-L-glutamate residue (CHEBI:183054)
- ADP [ADP(3−)]: CHEBI:456216; formula C10H12N5O10P2, charge -3; SMILES Nc1ncnc2c1ncn2[C@@H]1O[C@H](COP(=O)([O-])OP(=O)([O-])[O-])[C@@H](O)[C@H]1O
- phosphate [hydrogenphosphate]: CHEBI:43474; formula HO4P, charge -2; SMILES O=P([O-])([O-])O
- H(+) [hydron]: CHEBI:15378; formula H, charge 1; SMILES [H+]
Reaction SMILES (left to right): *N[C@@H](CCC(=O)N[C@@H](CCC(=O)[O-])C(=O)[O-])C(*)=O.[NH3+][C@@H](CCC(=O)[O-])C(=O)[O-].NC1=NC=NC2=C1N=CN2[C@@H]1O[C@H](COP(=O)([O-])OP(=O)([O-])OP(=O)([O-])[O-])[C@@H](O)[C@H]1O>>*N[C@@H](CCC(=O)N[C@@H](CCC(=O)[O-])C(=O)N[C@@H](CCC(=O)[O-])C(=O)[O-])C(*)=O.NC1=NC=NC2=C1N=CN2[C@@H]1O[C@H](COP(=O)([O-])OP(=O)([O-])[O-])[C@@H](O)[C@H]1O.O=P([O-])([O-])O.[H+]
Status: approved, chemically balanced.
Cross-references: MetaCyc RXN-20877
Specific form of: gamma-L-glutamyl-L-glutamyl-[tubulin] + L-glutamate + ATP = L-glutamyl-gamma-L-glutamyl-L-glutamyl-[tubulin] + ADP + phosphate + H(+) (RHEA:69200)

Literature: PMID:25957412, PMID:15890843, PMID:10564646, PMID:18045879, PMID:16901895, PMID:17499049, PMID:1720781, PMID:9622491
